# Ataxia-telangiectasia-like syndrome
KEGG disease H02014
Category: Immune system disease; Nervous system disease

Ataxia-telangiectasia-like disorder (ATLD) is a very rare autosomal recessive disorder, caused by mutations in Mre11 gene. Mre11 is a member of the Mre11/Rad50/Nbs1 (MRN) protein complex, that acts as a double-strand break sensor and recruits ATM to broken DNA molecules. The clinical features include the progressive cerebellar ataxia, and they are very similar to those of Ataxia-telangiectasia (A-T). In contrast to A-T, ATLD patients don't show telangiectasia and immune deficiency. Recently, genetic heterogeneity of ATLD, caused by mutation in the PCNA gene, has been reported.

Genes:
(ATLD1) MRE11A (MRE11 double strand break repair nuclease)
(ATLD2) PCNA (proliferating cell nuclear antigen)

Pathways:
Homologous recombination (hsa03440)
Non-homologous end-joining (hsa03450)
Nucleotide excision repair (hsa03420)

Networks:
Nucleotide excision repair (nt06502)
Double-strand break repair (nt06506)
DNA replication (nt06509)

Parent group:
Immunodeficiency associated with DNA repair defects
Disorders of adaptive immunity
Primary immunodeficiency disease

Classification:
Human diseases in ICD-11 classification > 04 Diseases of the immune system > Primary immunodeficiencies > 4A01  Primary immunodeficiencies due to disorders of adaptive immunity
Pathway-based classification of diseases > Replication and repair > nt06509  DNA replication
Pathway-based classification of diseases > Replication and repair > nt06502  Nucleotide excision repair
Pathway-based classification of diseases > Replication and repair > nt06506  Double-strand break repair

Cross-references:
ICD-11: 4A01.31
MeSH: C565779
OMIM: 604391 615919

References:
Taylor AM et al. Ataxia-telangiectasia-like disorder (ATLD)-its clinical presentation and molecular basis. DNA Repair (Amst) 3:1219-25 (2004) doi:10.1016/j.dnarep.2004.04.009
Stewart GS et al. The DNA double-strand break repair gene hMRE11 is mutated in individuals with an ataxia-telangiectasia-like disorder. Cell 99:577-87 (1999) PMID:10612394 [ATLD1]
Delia D et al. MRE11 mutations and impaired ATM-dependent responses in an Italian family with ataxia-telangiectasia-like disorder. Hum Mol Genet 13:2155-63 (2004) PMID:15269180 [ATLD1]
Baple EL et al. Hypomorphic PCNA mutation underlies a human DNA repair disorder. J Clin Invest 124:3137-46 (2014) PMID:24911150 [ATLD2]
